Pathway figure: The Homeostatic Unfolded Protein Response in Diabetic Nephropathy
Paper: Regulation of the Homeostatic Unfolded Protein Response in Diabetic Nephropathy. Hongjie Wang, et al. Pharmaceuticals (Basel). 2022 Apr;15(4):401. PMC9030951, F3
Text mining of the figure suggests these Homo sapiens genes: APC, SIRT1, XBP1, ATF6

Caption: Potential mechanisms that modulate UPR in diabetic nephropathy (DN): post-translational modifications such as phosphorylation (p38MAPK), SUMOylation, ubiquitination, and acetylation regulate stability, nuclear translocation, and transcriptional activation of sXBP1. In DN, loss of insulin or aPC dependent adaptive UPR mediated by sXBP1 or ER-associated degradation (ERAD) deficiency leads to sustained activation of maladaptive ATF6/CHOP signaling. In addition to the activation of proapoptotic CHOP and DR5, ATF6 can potentially induce XBP1 expression, and the binding of unspliced XBP1 (uXBP1) to spliced XBP1 (sXBP1) mediates proteasomal degradation of the transcriptionally active sXBP1. However, a role for the ATF6-uXBP1 pathway in regulation of proteasomal degradation of sXBP1 in DN remains to be investigated. In addition to hemostatic UPR regulators insulin and aPC, the nephroprotective pharmacological compounds including TUDCA, 4-PBA, DPP4 inhibitors (DPP4i), GLP1R agonists (GLP1Ra), and SGLT2 inhibitors (SGLT2i) may modulate adaptive UPR. Small molecule compounds STF-083010, 4µ8C, MKC3946 are IRE1α-RNase inhibitors, whereas IXA4 and IXA6 selectively activate IRE1α-dependent sXBP1 activation. Ceapins selectively inhibit ATF6α activation, whereas compounds AA147 and AA263 target protein disulphide isomerases (PDIs) to selectively induce ATF6α activation.
